# malonate decarboxylase delta subunit (mdcC, PA0210)

Organism: Pseudomonas aeruginosa PAO1
Location: Cytoplasmic
General function: carbon utilization, cellular catabolic process

## Reactions
PAMDB001633 => PAMDB000568

## Gene Ontology
Process: carbon utilization; cellular catabolic process